Relations of Homo sapiens PCK1 in HumanCyc, through Pathway Commons
Pathway Commons derived these pairs by rule from the database's reactions. Any PMIDs belong to those reactions, and may not test the pair.

PCK1 catalyses a step that follows the step catalysed by ACLY [PMID 1371749, 2295639, 2981716, 8325643, 11851336, 13438893 and 10 more]; ASPDH [PMID 2981716, 13438893]; GOT1 [PMID 2225456, 2241899, 2981716, 6930651, 7460273, 8325643 and 6 more]; GOT1L1 [PMID 2981716, 13438893].
PCK1 catalyses a step that precedes the step catalysed by NANS [PMID 2981716, 8325643, 10749855, 11851336, 13438893, 17211624 and 2 more]; PKLR [PMID 1896471, 2040271, 2981716, 3126495, 8325643, 8967971 and 11 more]; PKM [PMID 1854723, 1896471, 2040271, 2981716, 3126495, 8325643 and 12 more].
PCK1 controls consumption of ITP(4-) [PMID 13438893].
PCK1 controls production of IDP(3-) [PMID 13438893].